Automatic matches of the figure's words to Homo sapiens gene names (unchecked): ACAT1, MAT1A, CBR3-AS1, DDX54, MTOR

Caption: Figure
Paper: LncRNA CBR3-AS1 promotes osteosarcoma progression through the network of miR-140-5p/DDX54-NUCKS1-mTOR signaling pathway. Weitao Yao, et al. Mol Ther Oncolytics. 2022 Jun 16;25:189-200. PMC9092395, GA1
Pathway figure: LncRNA CBR3-AS1 promotes osteosarcoma progression through the network of miR-140-5p/DDX54-NUCKS1-mTOR signaling pathway
